Organism: Bacillus subtilis 168
Source: SubtiWiki

Genes in order:
1. yplP (BSU_21780): transcriptional activator (for SigL-dependent promoter)
2. yplQ

Operon: yplP to yplQ operon
